Type: protein
Organism: Homo sapiens

Targets:
1. [this protein] increases the expression of POU5F1 by transcriptional regulation (indirect). PMID 24983502
2. [this protein] increases the expression of VIM by transcriptional regulation (indirect). PMID 8895512

Regulator: ETV4
Identifier: P43268
Protein name: ETS translocation variant 4